3-[(3aS,4S,5R,7aS)-5-hydroxy-7a-methyl-1-oxo-octahydro-1H-inden-4-yl]-3-oxopropanoyl-CoA (cpd24031) in ModelSEED biochemistry

formula C34H48N7O20P3S, charge -4, mass 1003.0; SMILES CC(C)(COP(=O)([O-])OP(=O)([O-])OC[C@H]1O[C@@H](n2cnc3c(N)ncnc32)[C@H](O)[C@@H]1OP(=O)([O-])[O-])[C@@H](O)C(=O)NCCC(=O)NCCSC(=O)CC(=O)[C@@H]1[C@H](O)CC[C@]2(C)C(=O)CC[C@@H]12; InChIKey OGAHROYMEOBORV-XONGILKKSA-J

MetaCyc CPD-13758

Formed in:
- NAD + 3-[(3aS,4S,5R,7aS)-5-hydroxy-7a-methyl-1-oxo-octahydro-1H-inden-4-yl]-3-hydroxypropanoyl-CoA <=> NADH + H+ + 3-[(3aS,4S,5R,7aS)-5-hydroxy-7a-methyl-1-oxo-octahydro-1H-inden-4-yl]-3-oxopropanoyl-CoA (rxn23153, EC 1.1.1.35)
- Acetyl-CoA + 3-[(3aS,4S,5R,7aS)-5-hydroxy-7a-methyl-1-oxo-octahydro-1H-indene-4-carboxyl-CoA <=> CoA + 3-[(3aS,4S,5R,7aS)-5-hydroxy-7a-methyl-1-oxo-octahydro-1H-inden-4-yl]-3-oxopropanoyl-CoA (rxn48156)
Consumed in:
- H2O + 3-[(3aS,4S,5R,7aS)-5-hydroxy-7a-methyl-1-oxo-octahydro-1H-inden-4-yl]-3-oxopropanoyl-CoA => Acetyl-CoA + H+ + 3-[(3aS,4S,5R,7aS)-5-hydroxy-7a-methyl-1-oxo-octahydro-1H-indene-4-carboxylate (rxn23154, EC 3.1.2.-)